Fatty acid biosynthesis in an unnamed organism
Subsystem of hp26695 (BioModels MODEL2404260001), a genome-scale metabolic model of an unnamed organism. It holds 5 reactions and 7 genes.
The model assigns no subsystems; reactions are grouped by the KEGG pathway of their KEGG reaction, so a group may be only a fragment of its pathway.

1. Acetyl-CoA carboxylase (ACCOAC), EC 6.4.1.2
   Bicarbonate + Acetyl-CoA + ATP C10H12N5O13P3 => Malonyl CoA + ADP C10H12N5O10P2 + H+ + Phosphate  (cytosol)
   Genes: accA [HP0557] and accD [HP0950] and HP0371 and HP0370
   KEGG R00742

2. Malonyl-CoA-ACP transacylase (MCOATA), EC 2.3.1.39, 2.3.1.85, 2.3.1.86
   Acyl carrier protein + Malonyl CoA + H+ <=> Coenzyme A + Malonyl-[acyl-carrier protein]  (cytosol)
   Genes: HP0090
   KEGG R01626

3. Beta-ketoacyl-ACP synthase (KAS14), EC 2.3.1.179, 2.3.1.180, 2.3.1.41, 2.3.1.85, 2.3.1.86
   Acetyl-ACP + Malonyl-[acyl-carrier protein] => Acyl carrier protein + Acetoacetyl-ACP + CO2  (cytosol)
   Genes: HP0558
   KEGG R04355

4. Acetyl-CoA ACP transacylase (ACOATA), EC 2.3.1.179, 2.3.1.180, 2.3.1.38, 2.3.1.85, 2.3.1.86
   Acyl carrier protein + Acetyl-CoA <=> Acetyl-ACP + Coenzyme A  (cytosol)
   Genes: fabH [HP0202]
   KEGG R01624

5. Beta-ketoacyl-ACP synthase (2) (KAS15), EC 2.3.1.180
   Acetyl-CoA + Malonyl-[acyl-carrier protein] => Acetoacetyl-ACP + CO2 + Coenzyme A  (cytosol)
   Genes: fabH [HP0202] or HP0558
   KEGG R10707

Genes: accA, accD, HP0371, HP0370, fabH, HP0090, HP0558